Sec23a: innate immunity interactions
Curated in InnateDB. Organism: Mus musculus.

- Eed interacts with Sec23a (physical association). coimmunoprecipitation, stem cell, embryo, PMID 24457600; affinity chromatography technology, PMID 24457600